Unithiol
Homo sapiens, Comparative Toxicogenomics Database, MeSH D014494

Unithiol results in decreased expression of protein:
- ALAD (PMID 15755317)

Unithiol results in increased expression of protein:
- ALAD (PMID 15755317)

Interactions in context:
- ABCC2 results in increased transport of Unithiol metabolite (PMID 19063911)
- Unithiol inhibits the reaction [AS3MT protein results in increased methylation of arsenite] (PMID 25194983)
- Unithiol inhibits the reaction [[AS3MT protein results in increased methylation of arsenite] which results in increased chemical synthesis of dimethylarsinous acid] (PMID 25194983)
- Unithiol inhibits the reaction [[AS3MT protein results in increased methylation of arsenite] which results in increased chemical synthesis of monomethylarsonous acid] (PMID 25194983)
- Unithiol inhibits the reaction [AS3MT protein results in increased methylation of monomethylarsonous acid] (PMID 25194983)
- Unithiol inhibits the reaction [[AS3MT protein results in increased methylation of monomethylarsonous acid] which results in increased chemical synthesis of dimethylarsinous acid] (PMID 25194983)
- Unithiol inhibits the reaction [sodium arsenite results in increased expression of AS3MT mRNA] (PMID 25194983)
- Unithiol inhibits the reaction [sodium arsenite results in increased expression of AS3MT protein] (PMID 25194983)
- Unithiol inhibits the reaction [sodium arsenite results in increased expression of HMOX1 mRNA] (PMID 25194983)
- Unithiol inhibits the reaction [arsenite inhibits the reaction [4',5'-bis(1,3,2-dithioarsolan-2-yl)fluorescein binds to IKBKB protein]] (PMID 10967126)
- Unithiol analog inhibits the reaction [SLC22A6 protein results in increased uptake of 6-carboxyfluorescein] (PMID 20237588)
- Unithiol inhibits the reaction [SLC22A6 protein results in increased uptake of p-Aminohippuric Acid] (PMID 11602689)
- Unithiol metabolite inhibits the reaction [SLC22A6 protein results in increased uptake of p-Aminohippuric Acid] (PMID 11602689)
- Unithiol metabolite promotes the reaction [SLC22A6 protein results in increased secretion of p-Aminohippuric Acid] (PMID 11602689)
- Unithiol promotes the reaction [SLC22A6 protein results in increased secretion of p-Aminohippuric Acid] (PMID 11602689)
- Unithiol analog inhibits the reaction [SLC22A8 protein results in increased uptake of 6-carboxyfluorescein] (PMID 20237588)

Effects on cell and tissue processes:
- Unithiol inhibits the reaction [sodium arsenite results in increased negative regulation of cell population proliferation], in Hep G2 Cells (PMID 25194983)
- Unithiol inhibits the reaction [sodium arsenite results in increased positive regulation of reactive oxygen species biosynthetic process], in Hep G2 Cells (PMID 25194983)
- Unithiol affects xenobiotic metabolic process, in Hep G2 Cells (PMID 25194983)
- [Unithiol affects xenobiotic metabolic process] which results in decreased methylation of arsenite, in Hep G2 Cells (PMID 25194983)
- [[Unithiol affects xenobiotic metabolic process] which results in decreased methylation of arsenite] which results in decreased chemical synthesis of dimethylarsinous acid, in Hep G2 Cells (PMID 25194983)
- [[Unithiol affects xenobiotic metabolic process] which results in decreased methylation of arsenite] which results in decreased chemical synthesis of monomethylarsonous acid, in Hep G2 Cells (PMID 25194983)
- [Unithiol affects xenobiotic metabolic process] which results in decreased uptake of Arsenic, in Hep G2 Cells (PMID 25194983)
- [Unithiol affects xenobiotic metabolic process] which results in increased secretion of dimethylarsinous acid, in Hep G2 Cells (PMID 25194983)
- [Unithiol affects xenobiotic metabolic process] which results in increased secretion of monomethylarsonous acid, in Hep G2 Cells (PMID 25194983)
- [Unithiol results in decreased xenobiotic metabolic process] which results in increased secretion of dimethylarsinous acid, in Hep G2 Cells (PMID 25194983)
